Curated chemical-gene interactions, Comparative Toxicogenomics Database
Organism: Homo sapiens

Interactions in context:
- the compound inhibits the reaction [CYP3A4 protein results in increased hydroxylation of Testosterone] (PMID 31102695)
- the compound inhibits the reaction [CYP3A4 protein results in increased oxidation of Lithocholic Acid] (PMID 31102695)
- CYP3A5 gene polymorphism affects the susceptibility to the compound (PMID 31102695)
- the compound inhibits the reaction [CYP3A5 protein results in increased hydroxylation of Testosterone] (PMID 31102695)
- the compound inhibits the reaction [CYP3A5 protein results in increased oxidation of Lithocholic Acid] (PMID 31102695)

Effects on cell and tissue processes:
- the compound results in decreased androgen catabolic process, in Microsomes, Liver (PMID 31102695)
- the compound results in decreased androgen catabolic process, in Intestines, Microsomes (PMID 31102695)
- [the compound results in decreased androgen catabolic process] which results in increased hydroxylation of Testosterone, in Microsomes, Liver (PMID 31102695)
- [the compound results in decreased androgen catabolic process] which results in increased hydroxylation of Testosterone, in Intestines, Microsomes (PMID 31102695)
- the compound results in decreased bile acid catabolic process, in Microsomes, Liver (PMID 31102695)
- the compound results in decreased bile acid catabolic process, in Intestines, Microsomes (PMID 31102695)
- [the compound results in decreased bile acid catabolic process] which results in increased oxidation of Lithocholic Acid, in Microsomes, Liver (PMID 31102695)
- [the compound results in decreased bile acid catabolic process] which results in increased oxidation of Lithocholic Acid, in Intestines, Microsomes (PMID 31102695)

Compound: Tocotrienols (MeSH D024508)
